A KEGG organism pathway
Organism: Homo sapiens (human) (Eukaryotes > Animals > Mammals > Primates)

## Reaction sequence 1
(1) UDP-glucose <=> UDP-glucuronate. UDP-glucose + H2O + 2 NAD+ <=> UDP-glucuronate + 2 NADH + 2 H+ (R00286, EC 1.1.1.22). Catalysed by UDPglucose 6-dehydrogenase: UGDH (7358).
(2) UDP-glucuronate <=> beta-D-Glucuronoside. UDP-glucuronate + ROH <=> UDP + beta-D-Glucuronoside (R01383, EC 2.4.1.17). Catalysed by glucuronosyltransferase: UGT2B11 (10720), UGT2A1 (10941), UGT2B28 (54490), UGT1A10 (54575), UGT1A8 (54576), UGT1A7 (54577), UGT1A6 (54578), UGT1A5 (54579), UGT1A9 (54600), UGT1A4 (54657), UGT1A1 (54658), UGT1A3 (54659), UGT2A2 (574537), UGT2B4 (7363), UGT2B7 (7364), UGT2B10 (7365), UGT2B15 (7366), UGT2B17 (7367), UGT2A3 (79799).
(3) beta-D-Glucuronoside => D-Glucuronate. H2O + beta-D-Glucuronoside <=> D-Glucuronate + Alcohol (R01478, EC 3.2.1.31). Catalysed by beta-glucuronidase: GUSB (2990); klotho: KL (9365).
(4) D-Glucuronate <=> L-Gulonate. L-Gulonate + NADP+ <=> D-Glucuronate + NADPH + H+ (R01481, EC 1.1.1.2). Catalysed by alcohol dehydrogenase (NADP+): AKR1A1 (10327).
(5) L-Gulonate <=> 3-Dehydro-L-gulonate. L-Gulonate + NAD+ <=> 3-Dehydro-L-gulonate + NADH + H+ (R02640, EC 1.1.1.45). Catalysed by L-gulonate 3-dehydrogenase: CRYL1 (51084).
(6) 3-Dehydro-L-gulonate <=> L-Xylulose. 3-Dehydro-L-gulonate <=> L-Xylulose + CO2 (R01905, EC 4.1.1.34). Catalysed by dehydro-L-gulonate decarboxylase: BKGD (28970).
(7) L-Xylulose <=> Xylitol. Xylitol + NADP+ <=> L-Xylulose + NADPH + H+ (R01904, EC 1.1.1.10). Catalysed by L-xylulose reductase: DCXR (51181).
(8) Xylitol <=> D-Xylulose. Xylitol + NAD+ <=> D-Xylulose + NADH + H+ (R01896, EC 1.1.1.14). Catalysed by L-iditol 2-dehydrogenase: SORD (6652).
(9) D-Xylulose <=> D-Xylulose 5-phosphate. ATP + D-Xylulose <=> ADP + D-Xylulose 5-phosphate (R01639, EC 2.7.1.17). Catalysed by xylulokinase: XYLB (9942).

## Further reactions
- D-Glucose 1-phosphate => UDP-glucose. UTP + D-Glucose 1-phosphate <=> Diphosphate + UDP-glucose (R00289, EC 2.7.7.9). Catalysed by UTP--glucose-1-phosphate uridylyltransferase: UGP2 (7360).
- Xylitol <=> D-Xylose. Xylitol + NADP+ <=> D-Xylose + NADPH + H+ (R01431, EC 1.1.1.21). Catalysed by aldehyde reductase: AKR1B1 (231), AKR1B15 (441282), AKR1B10 (57016).
- D-Xylose => D-Xylonolactone. D-Xylose + NADP+ <=> D-Xylonolactone + NADPH + H+ (R01430, EC 1.1.1.179). Catalysed by dihydrodiol dehydrogenase / D-xylose 1-dehydrogenase (NADP): DHDH (27294).
- D-Ribulose 5-phosphate <=> D-Xylulose 5-phosphate (R01529, EC 5.1.3.1). Catalysed by ribulose-phosphate 3-epimerase: RPE (6120), RPEL1 (729020).
- D-Ribulose <=> D-Ribulose 5-phosphate. ATP + D-Ribulose <=> ADP + D-Ribulose 5-phosphate (R01526, EC 2.7.1.47). Catalysed by D-ribulokinase: FGGY (55277).
- L-Arabitol <=> L-Arabinose. L-Arabitol + NAD+ <=> L-Arabinose + NADH + H+ (R01758, EC 1.1.1.21). Catalysed by aldehyde reductase: AKR1B1, AKR1B15, AKR1B10.
- L-Arabitol <=> L-Arabinose. L-Arabitol + NADP+ <=> L-Arabinose + NADPH + H+ (R01759, EC 1.1.1.21). Catalysed by aldehyde reductase: AKR1B1, AKR1B15, AKR1B10.
- D-Ribitol 5-phosphate <=> CDP-ribitol. CTP + D-Ribitol 5-phosphate <=> Diphosphate + CDP-ribitol (R02921, EC 2.7.7.40). Catalysed by D-ribitol-5-phosphate cytidylyltransferase: CRPPA (729920).

## Compounds on the reference map, across all species
Pyruvate; 2-Oxoglutarate; UDP-glucose; D-Glucose 1-phosphate; Glycerone phosphate; Glycerol; UDP-glucuronate; D-Xylose; D-Glucuronate; D-Ribulose 5-phosphate; 2-Dehydro-3-deoxy-D-gluconate; D-Arabinose; D-Xylulose 5-phosphate; L-Arabinose; Glycolaldehyde; D-Ribulose; D-Xylulose; L-Xylulose; D-Galacturonate; Xylitol; 2,5-Dioxopentanoate; Pectate; Ribitol; D-Lyxose; D-Xylonate; L-Ribulose; D-Mannonate; L-Arabitol; D-Tagaturonate; 3-Dehydro-L-gulonate; Pectin; CDP-ribitol; L-Gulonate; D-Altronate; D-Fructuronate; D-Ribitol 5-phosphate; L-Ribulose 5-phosphate; L-Lyxose; D-Arabitol; D-Xylonolactone; Digalacturonate; L-Glyceraldehyde; D-Xylono-1,4-lactone; beta-D-Glucuronoside; L-Xylulose 5-phosphate; 2-Dehydro-3-deoxy-D-xylonate; 5-Dehydro-4-deoxy-D-glucuronate; (4S)-4,6-Dihydroxy-2,5-dioxohexanoate; (4R,5S)-4,5,6-Trihydroxy-2,3-dioxohexanoate; D-Glucuronate 1-phosphate; L-Xylonate; L-Lyxonate; 4-(4-Deoxy-alpha-D-gluc-4-enuronosyl)-D-galacturonate; L-Xylulose 1-phosphate; 3-Dehydro-L-gulonate 6-phosphate; L-Galactonate; 2-Dehydro-3-deoxy-L-galactonate; 3,6-Anhydro-alpha-L-galactopyranose; 3,6-Anhydro-L-galactonate; D-Ribulose 1-phosphate; 4-Deoxy-L-threo-hex-4-enopyranuronate

Name of this pathway: Pentose and glucuronate interconversions - Homo sapiens (human)
KEGG pathway hsa00040
Class: Metabolism > Carbohydrate metabolism

## Modules complete in this genome
- Glucuronate pathway (uronate pathway) (M00014)

## Drugs
- Aceglatone (JAN/INN)

## Related pathways
- Glycolysis / Gluconeogenesis; Citrate cycle (TCA cycle); Pentose phosphate pathway; Galactose metabolism; Ascorbate and aldarate metabolism; Amino sugar and nucleotide sugar metabolism; Glycerolipid metabolism; Inositol phosphate metabolism; Riboflavin metabolism

## References
- Yew WS and Gerlt JA. Utilization of L-ascorbate by Escherichia coli K-12: assignments of functions to products of the yjf-sga and yia-sgb operons. J Bacteriol 184:302-6 (2002) doi:10.1128/JB.184.1.302-306.2002
- Yew WS et al. Evolution of enzymatic activities in the orotidine 5'-monophosphate decarboxylase suprafamily: enhancing the promiscuous D-arabino-hex-3-ulose 6-phosphate synthase reaction catalyzed by 3-keto-L-gulonate 6-phosphate decarboxylase. Biochemistry 44:1807-15 (2005) doi:10.1021/bi047815v
- Yasueda H et al. Bacillus subtilis yckG and yckF encode two key enzymes of the ribulose monophosphate pathway used by methylotrophs, and yckH is required for their expression. J Bacteriol 181:7154-60 (1999) doi:10.1128/JB.181.23.7154-7160.1999
- Ibanez E et al. Role of the yiaR and yiaS genes of Escherichia coli in metabolism of endogenously formed L-xylulose. J Bacteriol 182:4625-7 (2000) doi:10.1128/JB.182.16.4625-4627.2000
- Orita I et al. The archaeon Pyrococcus horikoshii possesses a bifunctional enzyme for formaldehyde fixation via the ribulose monophosphate pathway. J Bacteriol 187:3636-42 (2005) doi:10.1128/JB.187.11.3636-3642.2005
